Automatic matches of the figure's words to Homo sapiens gene names (unchecked): FAS, TP53, FASLG

Caption: . The possible mechanism of endosulfan effect on apoptosis of spermatogenic cells.
Paper: Endosulfan induces apoptosis by activating the negative regulation pathway of cell cycle and death receptor pathway in spermatogenic cells. Fang-Zi Guo, et al. Toxicol Res (Camb). 2017 Mar 1;6(2):223-231. PMC6060701, F7
Pathway figure: Endosulfan induces apoptosis by activating the negative regulation pathway of cell cycle and death receptor pathway in spermatogenic cells
